Transport, Outer Membrane Porin in Corynebacterium glutamicum ATCC 13032
Subsystem of iCW773R, a genome-scale metabolic model of Corynebacterium glutamicum ATCC 13032. It holds 57 reactions and 6 genes.
The model file names no subsystems; reactions are grouped by the subsystem or pathway that their identifiers have in BiGG, VMH, KEGG or MetaCyc, so a group may be only a fragment of its pathway.

1. meso-2,6-Diaminoheptanedioate transport via diffusion (26DAHtex)
   meso-2,6-Diaminoheptanedioate [extracellular space] <-> meso-2,6-Diaminoheptanedioate [cytosol]

2. 3AMP transport via diffusion (3AMPtex)
   3'-AMP [extracellular space] <-> 3'-AMP [cytosol]

3. 3CMP transport via diffusion (3CMPtex)
   3'-cmp [extracellular space] <-> 3'-cmp [cytosol]

4. 3GMP transport via diffusion (3GMPtex)
   3'-GMP [extracellular space] <-> 3'-GMP [cytosol]

5. 3UMP transport via diffusion (3UMPtex)
   3'-UMP [extracellular space] <-> 3'-UMP [cytosol]

6. 4-aminobutyrate transport via diffusion (ABUTtex)
   4-Aminobutanoate [extracellular space] <-> 4-Aminobutanoate [cytosol]
   Genes: CGL_RS05125

7. N-acetyl-D-glucosamine 1-phosphate transport via diffusion (ACGAM1Ptex)
   N-Acetyl-D-glucosamine 1-phosphate [extracellular space] <-> N-Acetyl-D-glucosamine 1-phosphate [cytosol]

8. N-Acetyl-D-glucosamine transport via diffusion (ACGAtex)
   N-Acetyl-D-glucosamine [extracellular space] <-> N-Acetyl-D-glucosamine [cytosol]

9. N-acetyl-D-mannosamine transport via diffusion (ACMANAtex)
   N-Acetyl-D-mannosamine [extracellular space] <-> N-Acetyl-D-mannosamine [cytosol]

10. O-Acetyl-L-serine transport via diffusion (ACSERtex)
   O-Acetyl-L-serine [extracellular space] <-> O-Acetyl-L-serine [cytosol]

11. D-alanyl-D-alanine (DalaDala) transport via diffusion (ALAALAtex)
   D-Alanyl-D-alanine [extracellular space] <-> D-Alanyl-D-alanine [cytosol]

12. L-alanine transport via diffusion (ALAtex)
   L-Alanine [extracellular space] <-> L-Alanine [cytosol]

13. AMP transport via diffusion (AMPtex)
   AMP [extracellular space] <-> AMP [cytosol]

14. beta-alanine transport via diffusion (BALAtex)
   beta-Alanine [extracellular space] <-> beta-Alanine [cytosol]

15. L-Cysteinylglycine transport via diffusion (CGLYtex)
   Cys-Gly [extracellular space] <-> Cys-Gly [cytosol]

16. citrate transport via diffusion (CITtex)
   Citrate [extracellular space] <-> Citrate [cytosol]

17. copper (Cu+1) transport via diffusion (CUtex)
   Cu+ [extracellular space] <-> Cu+ [cytosol]

18. Cyanide transport via diffusion (CYANtex)
   Hydrogen cyanide [extracellular space] <-> Hydrogen cyanide [cytosol]

19. D-Alanine transport via diffusion (DALAtex)
   D-Alanine [extracellular space] <-> D-Alanine [cytosol]

20. dAMP transport via diffusion (DAMPtex)
   dAMP [extracellular space] <-> dAMP [cytosol]

21. dCMP transport via diffusion (DCMPtex)
   dCMP [extracellular space] <-> dCMP [cytosol]

22. dGMP transport via diffusion (DGMPtex)
   dGMP [extracellular space] <-> dGMP [cytosol]

23. deoxyguanosine transport via diffusion (DGSNtex)
   Deoxyguanosine [extracellular space] <-> Deoxyguanosine [cytosol]

24. dIMP transport via diffusion (DIMPtex)
   dIMP [extracellular space] <-> dIMP [cytosol]

25. deoxyinosine transport via diffusion (DINStex)
   Deoxyinosine [extracellular space] <-> Deoxyinosine [cytosol]

26. Dimethyl sulfoxide transport via diffusion (DMSOtex)
   Dimethyl sulfoxide [extracellular space] <-> Dimethyl sulfoxide [cytosol]

27. Dimethyl sulfide transport via diffusion (DMStex)
   Dimethyl sulfide [extracellular space] <-> Dimethyl sulfide [cytosol]

28. dTMP transport via diffusion (DTMPtex)
   dTMP [extracellular space] <-> dTMP [cytosol]

29. dUMP transport via diffusion (DUMPtex)
   dUMP [extracellular space] <-> dUMP [cytosol]

30. ethanolamine transport via diffusion (extracellular) (ETHAtex)
   Ethanolamine [extracellular space] <-> Ethanolamine [cytosol]

31. fructose 6-phosphate transport via diffusion (F6Ptex)
   D-Fructose 6-phosphate [extracellular space] <-> D-Fructose 6-phosphate [cytosol]

32. iron (III) transport via diffusion (FE3tex)
   Fe3+ [extracellular space] <-> Fe3+ [cytosol]

33. D-fructose transport via diffusion (FRUtex)
   D-Fructose [extracellular space] <-> D-Fructose [cytosol]

34. Fumarate transport via diffusion (FUMtex)
   Fumarate [extracellular space] <-> Fumarate [cytosol]

35. D-glucose 1-phosphate transport via diffusion (G1Ptex)
   D-Glucose 1-phosphate [extracellular space] <-> D-Glucose 1-phosphate [cytosol]

36. glycero-3-phosphoethanolamine transport via diffusion (G3PEtex)
   sn-Glycero-3-phosphoethanolamine [extracellular space] <-> sn-Glycero-3-phosphoethanolamine [cytosol]

37. glycerophoglycerol transport via diffusion (G3PGtex)
   Glycerophosphoglycerol [extracellular space] <-> Glycerophosphoglycerol [cytosol]

38. glycero-3-phospho-1-inositol transport via diffusion (G3PItex)
   sn-Glycero-3-phospho-1-inositol [extracellular space] <-> sn-Glycero-3-phospho-1-inositol [cytosol]

39. glycerophosphserine transport via diffusion (G3PStex)
   Glycerophosphoserine [extracellular space] <-> Glycerophosphoserine [cytosol]

40. glucose 6-phosphate transport via diffusion (G6Ptex)
   D-Glucose 6-phosphate [extracellular space] <-> D-Glucose 6-phosphate [cytosol]

41. D-galactose 1-phosphate transport via diffusion (GAL1Ptex)
   alpha-D-Galactose 1-phosphate [extracellular space] <-> alpha-D-Galactose 1-phosphate [cytosol]

42. D-glucosamine 6-phosphate transport via diffusion (GAMAN6Ptex)
   D-Glucosamine 6-phosphate [extracellular space] <-> D-Glucosamine 6-phosphate [cytosol]

43. D-glucosamine transport via diffusion (GAMtex)
   D-Glucosamine [extracellular space] <-> D-Glucosamine [cytosol]

44. D-glucuronate 1-phosphate transport via diffusion (GLCUR1Ptex)
   D-Glucuronate 1-phosphate [extracellular space] <-> D-Glucuronate 1-phosphate [cytosol]

45. L-glutamate transport via diffusion (GLUtex)
   L-Glutamate [extracellular space] <-> L-Glutamate [cytosol]

46. Glycerol-3-phosphate transport via diffusion (GLYC3Ptex)
   Glycerol 3-phosphate [extracellular space] <-> Glycerol 3-phosphate [cytosol]

47. Glycine transport via diffusion (GLYtex)
   Glycine [extracellular space] <-> Glycine [cytosol]

48. GMP transport via diffusion (GMPtex)
   GMP [extracellular space] <-> GMP [cytosol]

49. guanosine transport via diffusion (GSNtex)
   Guanosine [extracellular space] <-> Guanosine [cytosol]

50. glutathione transport via diffusion (GTHRDtex)
   Reduced glutathione [extracellular space] <-> Reduced glutathione [cytosol]

51. h2s transport via diffusion (H2Stex)
   Hydrogen sulfide [extracellular space] <-> Hydrogen sulfide [cytosol]

52. L-homoserine transport via diffusion (HOMtex)
   L-Homoserine [extracellular space] <-> L-Homoserine [cytosol]

53. sodium transport via diffusion (NAtex)
   Sodium [extracellular space] <-> Sodium [cytosol]

54. nitrate transport via diffusion (NO3tex)
   Nitrate [extracellular space] <-> Nitrate [cytosol]
   Genes: Cgl1190

55. nitric oxide transport via diffusion (NOtex)
   Nitric oxide [extracellular space] <-> Nitric oxide [cytosol]

56. superoxide anion transport via diffusion (O2Stex)
   Superoxide anion [extracellular space] <-> Superoxide anion [cytosol]

57. phospho-L-serine transport via diffusion (PSERtex)
   O-Phospho-L-serine [extracellular space] <-> O-Phospho-L-serine [cytosol]
   Genes: Cgl0296 or Cgl0575 or Cgl0876 or CGL_RS05455